One subsystem of iRC1080, a genome-scale metabolic model of Chlamydomonas reinhardtii: 2 reactions and 1 gene.

1. Phosphoenolpyruvate carboxykinase, mitochondria, EC 4.1.1.49
   ATP + Oxaloacetate -> ADP + CO2 + Phosphoenolpyruvate  (mitochondria)
   Genes: CRv4_Au5_s2_g9626_t1 or CRv4_Au5_s2_g9626_t1

2. Phosphoenolpyruvate carboxykinase, EC 4.1.1.49
   ATP + Oxaloacetate -> ADP + CO2 + Phosphoenolpyruvate  (cytosol)
   Genes: CRv4_Au5_s2_g9626_t1 or CRv4_Au5_s2_g9626_t1

Subsystem: TCA cycle;Pyruvate metabolism;Carbon fixation